Reaction: (E)-caffeoyl-CoA + H2O = 3,4-dihydroxyphenyl-beta-hydroxypropionyl-coa
Not balanced or not checked.
Compounds:
- (E)-caffeoyl-CoA (MNXM1369521; chebi:87136), C30H38N7O19P3S, charge -4, SMILES CC(C)(COP(=O)([O-])OP(=O)([O-])OC[C@H]1O[C@@H](N2C=NC3=C2N=CN=C3N)[C@H](O)[C@@H]1OP(=O)([O-])[O-])[C@@H](O)C(=O)NCCC(=O)NCCSC(=O)/C=C/C1=CC=C(O)C(O)=C1
- H2O (WATER; mnx:WATER), H2O, charge 0, SMILES [H]O[H]
- 3,4-dihydroxyphenyl-beta-hydroxypropionyl-coa (MNXM9956; seedM:cpd16655)

The same reaction in each source database:
- ModelSEED: H2O + H+ + Caffeoyl-CoA = 3,4-dihydroxyphenyl-beta-hydroxypropionyl-coa

Names: caffeoyl-coa lyase; RXNIM-6099

Source identifiers: ModelSEED rxn12241
MetaNetX MNXR136833
